LGALS13 (Homo sapiens): relations recorded in Comparative Toxicogenomics Database
This database curates links between chemicals and genes. Its gene-to-gene pairs are inferred by rule, often only because both genes are linked to the same chemical, so the cited papers may not show a direct effect.

LGALS13 is affected by CGP 52608 [PMID 28238834]; N-[2-(4-bromocinnamylamino)ethyl]isoquinoline-5-sulfonamide [PMID 35908931]; S-(1,2-dichlorovinyl)-L-cysteine [PMID 33725128]; beta-naphthoflavone [PMID 32858204]; bisphenol F [PMID 31601247]; cadmium atom [PMID 35908931]; colforsin daropate hydrochloride [PMID 35908931]; disodium selenite [PMID 18175754]; fulvestrant [PMID 31601247].
LGALS13 is in a complex with RORA.